ZFHX3: pathway-derived functional interactions
Reactome functional interaction network. Organism: Homo sapiens.

- ZFHX3 is acted on by [activation] CREBBP, EP300, MYOD1, TGFB1.
- ZFHX3 is acted on by [expression control] CTBP2, FOXA1, SUZ12, TCF12, TCF7L2.
- ZFHX3 is functionally linked, without direction, to [same complex, shared input] RUNX3.
- ZFHX3 is functionally linked, without direction, to [same reaction] MYB.